Regulon: CueR regulon
Organism: Shewanella halifaxensis HAW-EB4
Source: RegPrecise 3
Regulator type: Transcription factor
Regulation mode: activator (repressor)
Size: 2 genes in 2 operons
Method: comparative genomics reconstruction; positions are relative to the first gene's start codon
Biological process: Copper resistance
Effector: Copper ion, (Cu+)
Regulator family: MerR
Regulator locus tag: Shal_2868
Regulog: CueR - Shewanellaceae

Regulated operons:
Operon cueR
  Site: TGTCTCCCATAAGGGGAGAGT at -81 (score 6)
  cueR (Shal_2868): Copper-responsive transcriptional regulator, MerR family
Operon copA
  Site: ACTCTCCCCTTATGGGAGACA at -62 (score 6)
  copA (Shal_2867): Copper-translocating P-type ATPase (EC 3.6.3.4)
